Regulator: DIDO1 (death inducer-obliterator 1)
Species: Homo sapiens
Database: CollecTRI2
Regulator class: other regulator or complex
Content: signed links from curated resources and from text mining of abstracts (ExTRI2); counts in brackets are statements of an increase or a decrease

Activated targets (1):
- ITGA5 (integrin subunit alpha 5): SIGNOR (2 up, 0 down); PMID 22469980
